Organism: Homo sapiens

Steps, following the curated links (steps without a link are placed after those that make their inputs):

Step 1. Cleavage of P-ERBB4jmA isoforms by ADAM17
Phosphorylated ligand-bound homodimers of ERBB4 JM-A isoforms are cleaved by ADAM17 metalloproteinase to yield ligand-bound ERBB4 extracellular domain and membrane bound ERBB4 fragment of 80 kDa (ERBB4m80) (Rio et al. 2000, Cheng et al. 2003).
Inputs: p-ERBB4 JM-A homodimers [plasma membrane]
Outputs: ERBB4_ECD [extracellular region] + ERBB4m80 [plasma membrane]
Catalyst: ADAM17 [plasma membrane], metalloendopeptidase activity (EC 3.4.24.-)
Where:
  p-ERBB4 JM-A homodimers = any of p-ERBB4jmAcyt1, p-ERBB4jmAcyt2 homodimer
  p-ERBB4jmAcyt1 = complex of 2 NRGs/EGF-like ligands:P-ERBB4jmAcyt1
  NRGs/EGF-like ligands:P-ERBB4jmAcyt1 = complex of NRGs/EGF-like ligands, p-ERBB4 JM-A CYT-1
  NRGs/EGF-like ligands = any of EGF-like growth factors, NRG1/2/3/4
  EGF-like growth factors = any of BTC(32-111), EREG(63-108), HBEGF(63-148)
  NRG1/2/3/4 = any of NRG1, NRG4, NRG2, NRG3
  p-ERBB4 JM-A CYT-1: with O4'-phospho-L-tyrosine at 1056, O4'-phospho-L-tyrosine at 1188, O4'-phospho-L-tyrosine at 1242
  p-ERBB4jmAcyt2 homodimer = complex of 2 NRGs/EGF-like ligands:p-ERBB4cyt2
  NRGs/EGF-like ligands:p-ERBB4cyt2 = complex of p-Y1172,Y1226-ERBB4 JM-A CYT-2 isoform, NRGs/EGF-like ligands
  p-Y1172,Y1226-ERBB4 JM-A CYT-2 isoform: with O4'-phospho-L-tyrosine at 1172, O4'-phospho-L-tyrosine at 1226
  ERBB4_ECD = any of ERBB4jmAcyt1ECD dimer, ERBB4jmAcyt2ECD dimer
  ERBB4jmAcyt1ECD dimer = complex of 2 NRGs/EGF-like ligands:ERBB4jmAcyt1ECD
  NRGs/EGF-like ligands:ERBB4jmAcyt1ECD = complex of NRGs/EGF-like ligands, ERBB4-1 ECD
  ERBB4jmAcyt2ECD dimer = complex of 2 NRGs/EGF-like ligands:ERBB4jmAcyt2ECD
  NRGs/EGF-like ligands:ERBB4jmAcyt2ECD = complex of NRGs/EGF-like ligands, ERBB4-3 ECD
  ERBB4m80 = any of ERBB4jmAcyt1m80 dimer, ERBB4jmAcyt2m80 dimer
  ERBB4jmAcyt1m80 dimer = complex of 2 p-Y1056,Y1188,Y1242-ERBB4-1(642-1308)
  p-Y1056,Y1188,Y1242-ERBB4-1(642-1308): with O4'-phospho-L-tyrosine at 1056, O4'-phospho-L-tyrosine at 1188, O4'-phospho-L-tyrosine at 1242
  ERBB4jmAcyt2m80 dimer = complex of 2 p-Y1172,Y1226-ERBB4-3(642-1292)
  p-Y1172,Y1226-ERBB4-3(642-1292): with O4'-phospho-L-tyrosine at 1172, O4'-phospho-L-tyrosine at 1226
  ADAM17 = complex of Zn2+, ADAM17(215-824)
PMID: 10744726, 12869563
Follows, from another pathway: Trans-autophosphorylation of ERBB4 homodimers
Leads to: step 2

Step 2. Cleavage of ERBB4m80 by gamma-scretase complex
After ERBB4 is cleaved by ADAM17, gamma-secretase complex performs additional cleavage in the transmembrane region of the m80 ERBB4 fragment, releasing the soluble ERBB4 intracellular domain of 80 kDa, known as s80 or E4ICD (Ni et al. 2001).
Inputs: ERBB4m80 [plasma membrane]
Outputs: E4ICD [cytosol]
Catalyst: gamma-secretase complex [plasma membrane], endopeptidase activity
Where:
  E4ICD = any of ERBB4jmAcyt1s80 dimer, ERBB4jmAcyt2s80 dimer
  ERBB4jmAcyt1s80 dimer = complex of 2 p-Y1056,Y1188,Y1242-ERBB4-1(676-1308)
  p-Y1056,Y1188,Y1242-ERBB4-1(676-1308): with O4'-phospho-L-tyrosine at 1056, O4'-phospho-L-tyrosine at 1188, O4'-phospho-L-tyrosine at 1242
  ERBB4jmAcyt2s80 dimer = complex of 2 p-Y1172,Y1226-ERBB4-3(676-1292)
  p-Y1172,Y1226-ERBB4-3(676-1292): with O4'-phospho-L-tyrosine at 1172, O4'-phospho-L-tyrosine at 1226
  gamma-secretase complex = complex of NCSTN, APH-1, PSEN, PSENEN
  APH-1 = any of APH1B, APH1A
  PSEN = any of PSEN2, PS1
  PSEN2 = complex of PSEN2(298-448), PSEN2(1-297)
  PS1 = complex of PSEN1(299-467), PSEN1(1-298)
PMID: 11679632
Leads to: step 25, step 34, step 33, step 31, step 21, step 3

Step 3. Translocation of ERBB4s80 to the nucleus
The soluble intracellular domain of ERBB4 s80 (E4ICD) is able to translocate from the cytosol to the nucleus (Ni et al. 2001). Translocation of ERBB4s80 to the nucleus is negatively regulated by binding of ERBB4s80 to activated SRC kinase (Ishibashi et al. 2012).
Inputs: E4ICD [cytosol]
Outputs: ERBB4s80 [nucleoplasm]
Negative regulators: ERBB4s80:MyrG-p-Y419-SRC [plasma membrane] (active unit: MyrG-p-Y419-SRC)
Where:
  ERBB4s80 = any of ERBB4jmAcyt1s80 dimer, ERBB4jmAcyt2s80 dimer
  ERBB4s80:MyrG-p-Y419-SRC = complex of E4ICD, MyrG-p-Y419-SRC
  MyrG-p-Y419-SRC: with N-myristoylglycine at 2, O4'-phospho-L-tyrosine at 419
PMID: 11679632, 23230144
Leads to: step 19, step 13, step 17, step 15, step 11, step 4

Step 4. ERBB4s80 forms a complex with estrogen receptor ESR1
ERBB4s80 forms a complex with activated estrogen receptor ESR1 in the nucleus and acts as a transcriptional co-factor for ESR1 (Zhu et al. 2006).
Inputs: ESR1 dimer:ESTG + ERBB4s80
Outputs: ERBB4s80:ESR1:estrogen
Takes place in: nucleoplasm
Where:
  ESR1 dimer:ESTG = complex of ESR1 homodimer, 2 ESTG
  ESR1 homodimer = complex of 2 ESR1
  ESTG = estrogen
  ERBB4s80:ESR1:estrogen = complex of ESR1 dimer:ESTG, ERBB4s80
PMID: 16912174
Follows, from another pathway: ESR dimerizes
Leads to: step 9, step 7, step 5

Step 5. ERBB4s80:ESR1 binds CXCL12 gene promoter
The complex of ERBB4s80 and activated estrogen receptor ESR1 binds estrogen response elements (EREs) in the promoter of the CXCL12 gene, encoding Stromal cell-derived factor 1 (Zhu et al. 2006).
Inputs: CXCL12 gene + ERBB4s80:ESR1:estrogen
Outputs: ERBB4s80:ESR1:estrogen:CXCL12 gene
Takes place in: nucleoplasm
Where:
  ERBB4s80:ESR1:estrogen:CXCL12 gene = complex of CXCL12 gene, ERBB4s80:ESR1:estrogen
PMID: 16912174
Leads to: step 6

Step 6. CXCL12 gene expression is stimulated by ERBB4s80:ESR1:estrogen
The complex of ERBB4s80 and activated estrogen receptor ESR1 promotes transcription of the CXCL12 gene, encoding Stromal cell-derived factor 1 (SDF1) (Zhu et al. 2006).
Inputs: CXCL12 gene [nucleoplasm]
Outputs: CXCL12(22-93) [extracellular region]
Activated by: ERBB4s80:ESR1:estrogen:CXCL12 gene [nucleoplasm] (active unit: ERBB4s80:ESR1:estrogen)
PMID: 16912174

Step 7. ERBB4s80:ESR1 binds ERBB4 gene promoter
The complex of intracellular ERBB4 fragment, ERBB4s80 (E4ICD), and activated estrogen receptor (ESR1:estrogen), binds to estrogen-response elements in the promoter of the ERBB4 gene (Zhu et al. 2006).
Inputs: ERBB4s80:ESR1:estrogen + ERBB4 gene
Outputs: ERBB4s80:ESR1:estrogen:ERBB4 gene
Takes place in: nucleoplasm
Where:
  ERBB4s80:ESR1:estrogen:ERBB4 gene = complex of ERBB4s80:ESR1:estrogen, ERBB4 gene
PMID: 16912174

Step 8. ERBB4 gene expression is stimulated by ERBB4s80:ESR1
The complex of intracellular fragment of ERBB4, ERBB4s80 (E4ICD) and activated estrogen receptor (ESR1:estrogen) stimulates transcription of the ERBB4 gene (Zhu et al. 2006).
Inputs: ERBB4 gene [nucleoplasm]
Outputs: HER4 [plasma membrane]
Activated by: ERBB4s80:ESR1:estrogen:ERBB4 gene [nucleoplasm]
Where:
  HER4 = any of HER4 CYT-1 isoforms, ERBB4-3
  HER4 CYT-1 isoforms = any of ERBB4-1, ERBB4-2
PMID: 16912174

Step 9. ERBB4s80:ESR1 binds PGR gene promoter
The complex of ERBB4s80 and activated estrogen receptor ESR1 binds estrogen response elements (EREs) in the promoter of the PGR (NR3C3) gene, encoding Progesterone receptor (Zhu et al. 2006).
Inputs: PGR gene + ERBB4s80:ESR1:estrogen
Outputs: ERBB4s80:ESR1:estrogen:PGR gene
Takes place in: nucleoplasm
Where:
  ERBB4s80:ESR1:estrogen:PGR gene = complex of PGR gene, ERBB4s80:ESR1:estrogen
PMID: 16912174
Leads to: step 10

Step 10. PGR gene expression is stimulated by ERBB4s80:ESR1:estrogen
The complex of ERBB4s80 and activated estrogen receptor ESR1 promotes transcription of the PGR gene, encoding progesterone receptor (Zhu et al. 2006).
Inputs: PGR gene
Outputs: PGR
Takes place in: nucleoplasm
Activated by: ERBB4s80:ESR1:estrogen:PGR gene (active unit: ERBB4s80:ESR1:estrogen)
PMID: 16912174

Step 11. ERBB4s80 binds the MXD4 gene
The intracellular fragment of the cyt1 isoform of ERBB4, ERBB4jmAcyt1s80, binds the promoter region of the MXD4 gene. The ERBB4 binding site overlaps with MYC and CTCF binding elements (Wali et al. 2014).
Inputs: MXD4 gene + ERBB4jmAcyt1s80 dimer
Outputs: ERBB4jmAcyt1s80:MXD4 gene
Takes place in: nucleoplasm
Where:
  ERBB4jmAcyt1s80:MXD4 gene = complex of MXD4 gene, ERBB4jmAcyt1s80 dimer
PMID: 24829397
Leads to: step 12

Step 12. MXD4 gene expression is stimulated by ERBB4s80
The intracellular fragment of the cyt1 isoform of ERBB4, ERBB4jmAcyt1s80, stimulates transcription of the MXD4 gene, encoding MAD-binding protein MXD4, which is thought to compete with MYC for MAD binding and thus interferes with MYC-mediated transcription (Wali et al. 2014).
Inputs: MXD4 gene
Outputs: MXD4
Takes place in: nucleoplasm
Activated by: ERBB4jmAcyt1s80:MXD4 gene (active unit: ERBB4jmAcyt1s80 dimer)
PMID: 24829397

Step 13. ERBB4s80 binds ADAP1 gene
The intracellular fragment of ERBB4, ERBB4s80 (E4ICD) binds to the promoter region of the ADAP1 gene, about 3-4 kb upstream of the transcription start site. The ERBB4s80 binding site overlaps with a CEBPB binding site (Wali et al. 2014).
Inputs: ADAP1 gene + ERBB4s80
Outputs: ERBB4s80:ADAP1 gene
Takes place in: nucleoplasm
Where:
  ERBB4s80:ADAP1 gene = complex of ADAP1 gene, ERBB4s80
PMID: 24829397
Leads to: step 14

Step 14. ADAP1 gene expression is inhibited by ERBB4s80
The intracellular fragment of ERBB4, ERBB4s80 (E4ICD) inhibits transcription of the ADAP1 gene, encoding Arf-GAP with dual PH domain-containing protein 1 (also known as CENTA1 or Centaurin-alpha-1).
Inputs: ADAP1 gene [nucleoplasm]
Outputs: ADAP1 [cytosol]
Negative regulators: ERBB4s80:ADAP1 gene [nucleoplasm] (active unit: ERBB4s80)
PMID: 24829397

Step 15. ERBB4s80 binds the APOE gene
The intracellular fragment of ERBB4, ERBB4s80 (E4ICD) binds to the promoter region of the APOE gene, about 2 kb upstream from the transcription start site. The ERBB4s80 binding site overlaps with HNF4 and ETS1 binding sites (Wali et al. 2014).
Inputs: ERBB4s80 + APOE gene
Outputs: ERBB4s80:APOE gene
Takes place in: nucleoplasm
Where:
  ERBB4s80:APOE gene = complex of ERBB4s80, APOE gene
PMID: 24829397
Leads to: step 16

Step 16. APOE gene transcription is stimulated by ERBB4s80
Transcription of the APOE gene, encoding Apolipoprotein E, involved in binding and internalization of lipoprotein particles, is stimulated by the intracellular fragment of ERBB4, ERBB4s80 (E4ICD) (Wali et al. 2014).
Inputs: APOE gene [nucleoplasm]
Outputs: apoE [extracellular region]
Activated by: ERBB4s80:APOE gene [nucleoplasm] (active unit: ERBB4s80)
PMID: 24829397

Step 17. ERBB4s80 binds SPARC gene
The intracellular fragment of ERBB4, ERBB4s80 (E4ICD), binds to the promoter region of the SPARC gene. The ERBB4s80 binding site overlaps with binding elements for BRACH, ATF6, ATF and XBP1 transcription factors (Wali et al. 2014).
Inputs: SPARC gene + ERBB4s80
Outputs: ERBB4s80:SPARC gene
Takes place in: nucleoplasm
Where:
  ERBB4s80:SPARC gene = complex of SPARC gene, ERBB4s80
PMID: 24829397
Leads to: step 18

Step 18. SPARC gene transcription is stimulated by ERBB4s80
The intracellular fragment of ERBB4, ERBB4s80 (E4ICD) stimulates transcription of the SPARC gene, encoding Basement-membrane protein 40 (BM-40) (Wali et al. 2014).
Inputs: SPARC gene [nucleoplasm]
Outputs: SPARC [plasma membrane]
Activated by: ERBB4s80:SPARC gene [nucleoplasm] (active unit: ERBB4s80)
PMID: 24829397

Step 19. ERBB4s80 binds STMN1 gene
The intracellular fragment of ERBB4, ERBB4s80 (E4ICD) binds the promoter region of the STMN1 gene. The ERBB4s80 binding site overlaps with the TCF4 response element (Wali et al. 2014).
Inputs: STMN1 gene + ERBB4s80
Outputs: ERBB4s80:STMN1 gene
Takes place in: nucleoplasm
Where:
  ERBB4s80:STMN1 gene = complex of STMN1 gene, ERBB4s80
PMID: 24829397
Leads to: step 20

Step 20. STMN1 gene expression is stimulated by ERBB4s80
The intracellular fragment of ERBB4, ERBB4s80 (E4ICD), stimulates transcription of the STMN1 gene, encoding the cytoskeleton-associated protein, Stathmin (Wali et al. 2014).
Inputs: STMN1 gene [nucleoplasm]
Outputs: STMN1 [cytosol]
Activated by: ERBB4s80:STMN1 gene [nucleoplasm] (active unit: ERBB4s80)
PMID: 24829397

Step 21. ERBB4s80 binds STAT5A
ERBB4s80 binds STAT5A through STAT5A SH2 domain. This interaction likely depends on STAT5A activation induced by prolactin and mediated by JAK2. Heterodimers of prolactin receptor (PRLR) and JAK2 are activated by prolactin binding, resulting in STAT5 recruitment and phosphorylation, and subsequent formation of phosphorylated STAT5 homodimers. There is evidence that ERBB4 may be part of the PRLR:JAK2 complex and that it may be activated by JAK2-mediated phosphorylation, in the absence of ERBB4 growth factors (Muraoka-Cook et al. 2008).
Inputs: p-Y694-STAT5A homodimer + E4ICD
Outputs: ERBB4s80:p-Y694-STAT5A
Takes place in: cytosol
Where:
  p-Y694-STAT5A homodimer = complex of 2 p-Y694-STAT5A
  p-Y694-STAT5A: with O4'-phospho-L-tyrosine at 694
  ERBB4s80:p-Y694-STAT5A = complex of p-Y694-STAT5A homodimer, E4ICD
PMID: 18653779, 15534001
Follows, from another pathway: PRLR-bound STAT5 is phosphorylated
Leads to: step 22

Step 22. ERBB4s80:STAT5A complex translocates to the nucleus
Formation of cytosolic complex of ERBB4s80 and STAT5A promotes translocation of STAT5A to the nucleus, with ERBB4s80 acting as a nuclear chaperone of STAT5A.
Inputs: ERBB4s80:p-Y694-STAT5A [cytosol]
Outputs: ERBB4s80:p-Y694-STAT5A [nucleoplasm]
PMID: 18653779, 15534001
Leads to: step 23

Step 23. ERBB4s80:STAT5A binds CSN2 gene promoter
ERBB4s80:STAT5A complex binds to the promoter of the CSN2 gene, encoding beta-casein (Williams et al. 2004, Muraoka-Cook et al. 2008).
Inputs: ERBB4s80:p-Y694-STAT5A + CSN2 gene
Outputs: ERBB4s80:p-Y694-STAT5A:CSN2 gene
Takes place in: nucleoplasm
Where:
  ERBB4s80:p-Y694-STAT5A:CSN2 gene = complex of ERBB4s80:p-Y694-STAT5A, CSN2 gene
PMID: 18653779, 15534001
Leads to: step 24

Step 24. CSN2 gene expression is stimulated by ERBB4s80:STAT5A
ERBB4s80:STAT5A complex binds to and stimulates transcription from the beta-casein (CSN2) promoter, and it probably regulates transcription of other lactation-related genes in mammary cells. By over-expressing either human ERBB4cyt1s80 or ERBB4cyt2s80 in mouse mammary cell line HC11 or transgenic mice, Muraoka-Cook et al. showed differential effects of CYT1 and CYT2 isoforms on mammary epithelium. CYT1s80 over-expression decreases cell proliferation, promotes STAT5A-mediated transcription of beta-casein (CSN2) and lactogenic differentiation. In contrast, CYT2s80 over-expression causes epithelial hyperplasia, increased levels of Wnt and beta-catenin, as well as elevated expression of c-myc and cyclin D1 (Muraoka-Cook et al. 2009).
Inputs: CSN2 gene [nucleoplasm]
Outputs: CSN2 [extracellular region]
Activated by: ERBB4s80:p-Y694-STAT5A:CSN2 gene [nucleoplasm] (active unit: ERBB4s80:p-Y694-STAT5A)
PMID: 18653779, 15534001, 19596786

Step 25. ERBB4s80 binds TAB2:NCOR1 complex
ERBB4s80 (E4ICD) binds cytosolic TAB2:NCOR1 complex through direct interaction with TAB2 (Sardi et al. 2006).
Inputs: TAB2:NCOR1 + E4ICD
Outputs: ERBB4s80:TAB2:NCOR1
Takes place in: cytosol
Where:
  TAB2:NCOR1 = complex of TAB2, NCOR1
  ERBB4s80:TAB2:NCOR1 = complex of TAB2:NCOR1, E4ICD
PMID: 17018285
Leads to: step 26

Step 26. ERBB4s80:TAB2:NCOR1 complex translocates to the nucleus
ERBB4s80 (E4ICD) bound to cytosolic TAB2:NCOR1 complex mediates the translocation of this complex to the nucleus (Sardi et al. 2006).
Inputs: ERBB4s80:TAB2:NCOR1 [cytosol]
Outputs: ERBB4s80:TAB2:NCOR1 [nucleoplasm]
PMID: 17018285
Leads to: step 29, step 27

Step 27. ERBB4s80:TAB2:NCOR1 complex binds GFAP gene promoter
The ERBB4s80:TAB2:NCOR1 complex binds the promoter of the GFAP gene (Sardi et al. 2006).
Inputs: ERBB4s80:TAB2:NCOR1 + GFAP gene
Outputs: ERBB4s80:TAB2:NCOR1:GFAP gene
Takes place in: nucleoplasm
Where:
  ERBB4s80:TAB2:NCOR1:GFAP gene = complex of ERBB4s80:TAB2:NCOR1, GFAP gene
PMID: 17018285
Leads to: step 28

Step 28. GFAP gene expression is inhibited by ERBB4:TAB2:NCOR1
Transcription of the GFAP gene, involved in astrocyte differentiation, is inhibited by binding of the ERBB4s80:TAB2:NCOR1 complex to the GFAP promoter (Sardi et al. 2006).
Inputs: GFAP gene [nucleoplasm]
Outputs: GFAP [cytosol]
Negative regulators: ERBB4s80:TAB2:NCOR1:GFAP gene [nucleoplasm] (active unit: ERBB4s80:TAB2:NCOR1)
PMID: 17018285

Step 29. ERBB4s80:TAB2:NCOR1 complex binds S100B gene promoter
The ERBB4s80:TAB2:NCOR1 complex binds the promoter of the S100B gene (Sardi et al. 2006).
Inputs: S100B gene + ERBB4s80:TAB2:NCOR1
Outputs: ERBB4s80:TAB2:NCOR1:S100B gene
Takes place in: nucleoplasm
Where:
  ERBB4s80:TAB2:NCOR1:S100B gene = complex of S100B gene, ERBB4s80:TAB2:NCOR1
PMID: 17018285
Leads to: step 30

Step 30. S100B gene expression is inhibited by ERBB4:TAB2:NCOR1
Transcription of the S100B gene, involved in astrocyte differentiation, is inhibited by binding of the ERBB4s80:TAB2:NCOR1 complex to the S100B promoter (Sardi et al. 2006).
Inputs: S100B gene [nucleoplasm]
Outputs: S100B [extracellular region]
Negative regulators: ERBB4s80:TAB2:NCOR1:S100B gene [nucleoplasm] (active unit: ERBB4s80:TAB2:NCOR1)
PMID: 17018285

Step 31. ERBB4s80 binds YAP1
ERBB4s80 interacts with a co-transcriptional activator YAP1 through its WW-domain binding motifs in the C-tail. Feng et al. established that the PY2 motif, present in CYT1 isoforms of ERBB4 only, has the highest affinity for YAP1 binding. PY1 and PY3 motifs, shared between CYT1 and CYT2 isoforms, have lower binding affinity for YAP1, with PY1 motif being the least important for YAP1 interaction (Komuro et al. 2003, Omerovic et al. 2004, Feng et al. 2009).
Inputs: YAP1 + E4ICD
Outputs: ERBB4s80:YAP1
Takes place in: cytosol
Where:
  ERBB4s80:YAP1 = complex of YAP1, E4ICD
PMID: 15023535, 12807903, 19047365
Leads to: step 32

Step 32. Translocation of ERBB4s80:YAP1 complex to the nucleus
Upon formation of ERBB4s80:YAP1 complex in the cytosol, the complex translocates to the nucleus, where it may act as a regulator of transcription (Komuro et al. 2003, Omerovic et al. 2004, Aqeilan et al. 2005).
Inputs: ERBB4s80:YAP1 [cytosol]
Outputs: ERBB4s80:YAP1 [nucleoplasm]
PMID: 15023535, 16061658, 12807903

Step 33. WWOX binds ERBB4s80
WWOX binds to ERBB4s80 through WW-domain binding motifs in the C-tail of ERBB4. Formation of ERBB4s80:WWOX complex competes with the formation of ERBB4:YAP1 complex and prevents translocation of ERBB4s80 to the nucleus. Feng et al. established that WWOX binds with the same affinity to s80CYT1 and s80CYT2, and identified PY3 as the most important WW-domain binding motif for WWOX binding (Aqeilan et al. 2005, Feng et al. 2009, Schuchardt et al. 2013).
Inputs: WWOX + E4ICD
Outputs: ERBB4s80:WWOX
Takes place in: cytosol
Where:
  ERBB4s80:WWOX = complex of WWOX, E4ICD
PMID: 16061658, 24308844, 19047365

Step 34. Translocation of cytosolic ERBB4s80 to mitochondrial matrix
Cytosolic ERBB4s80 is able to translocate to mitochondria where its BH3 domain, characteristic of BCL2 family members, may enable it to act as a pro-apoptotic factor (Naresh et al. 2006).
Inputs: E4ICD [cytosol]
Outputs: E4ICD [mitochondrial matrix]
PMID: 16778220

Participating genes (32): ADAM17, ADAP1, APH1A, APH1B, APOE, BTC, CSN2, CXCL12, ERBB4, EREG, ESR1, GFAP, HBEGF, MXD4, NCOR1, NCSTN, NRG1, NRG2, NRG3, NRG4, PGR, PSEN1, PSEN2, PSENEN, S100B, SPARC, SRC, STAT5A, STMN1, TAB2, WWOX, YAP1

Pathway: Nuclear signaling by ERBB4
Reactome R-HSA-1251985

Parent pathway: Signaling by ERBB4

Besides signaling as a transmembrane receptor, ligand activated homodimers of ERBB4 JM-A isoforms (ERBB4 JM-A CYT1 and ERBB4 JM-A CYT2) undergo proteolytic cleavage by ADAM17 (TACE) in the juxtamembrane region, resulting in shedding of the extracellular domain and formation of an 80 kDa membrane bound ERBB4 fragment known as ERBB4 m80 (Rio et al. 2000, Cheng et al. 2003). ERBB4 m80 undergoes further proteolytic cleavage, mediated by the gamma-secretase complex, which releases the soluble 80 kDa ERBB4 intracellular domain, known as ERBB4 s80 or E4ICD, into the cytosol (Ni et al. 2001). ERBB4 s80 is able to translocate to the nucleus, promote nuclear translocation of various transcription factors, and act as a transcription co-factor. In neuronal precursors, ERBB4 s80 binds the complex of TAB and NCOR1, helps to move the complex into the nucleus, and is a co-factor of TAB:NCOR1-mediated inhibition of expression of astrocyte differentiation genes GFAP and S100B (Sardi et al. 2006). In mammary cells, ERBB4 s80 recruits STAT5A transcription factor in the cytosol, shuttles it to the nucleus, and acts as the STAT5A co-factor in binding to and promoting transcription from the beta-casein (CSN2) promoter, and may be involved in the regulation of other lactation-related genes (Williams et al. 2004, Muraoka-Cook et al. 2008). ERBB4 s80 was also shown to bind activated estrogen receptor in the nucleus and act as its transcriptional co-factor in promoting transcription of some estrogen-regulated genes, such as progesterone receptor gene NR3C3 and CXCL12 i.e. SDF1 (Zhu et al. 2006). ERBB4s80 may inhibit transcription of telomerase reverse transcriptase (TERT) by increasing methylation of the TERT gene promoter through an unknown mechanism (Ishibashi et al. 2012).
The C-tail of ERBB4 possesses several WW-domain binding motifs (three in CYT1 isoform and two in CYT2 isoform), which enable interaction of ERBB4 with WW-domain containing proteins. ERBB4 s80, through WW-domain binding motifs, interacts with YAP1 transcription factor, a known proto-oncogene, and may be a co-regulator of YAP1-mediated transcription (Komuro et al. 2003, Omerovic et al. 2004). The tumor suppressor WWOX, another WW-domain containing protein, competes with YAP1 in binding to ERBB4 s80 and prevents translocation of ERBB4 s80 to the nucleus (Aqeilan et al. 2005). ERBB4 s80 is also able to translocate to the mitochondrial matrix, presumably when its nuclear translocation is inhibited. Once in the mitochondrion, the BH3 domain of ERBB4, characteristic of BCL2 family members, may enable it to act as a pro-apoptotic factor (Naresh et al. 2006).
PMID: 15023535, 11679632, 18653779, 16061658, 23230144, 16778220, 10744726, 16912174, 12869563, 12807903, 17018285, 15534001